CABLES1 (Cdk5 and Abl enzyme substrate 1)
Signalling relations curated in SPIKE. Organism: Homo sapiens.

Interacts with: TP53 (Y2H) [PMID 17145710]